Text mining of the figure suggests these Homo sapiens genes: PTEN, CTNNB1, TSC2, TSC1, RHEB, ULK1

Caption: Autophagy signaling in HCC. A. PI3K/AKT/mTOR: Classic autophagy: Binding of growth factors to receptors triggers PI3K, and then activation of PI3K catalyzes the production of PIP3, phosphorylation of PIP3, and activation of Akt serine/threonine kinase. Subsequently, phosphorylation of AKT activates mTORC1, thereby inhibiting autophagy. In addition, activated AKT leads to activation of Rheb. Rheb then activates mTORC1. In addition to direct or indirect activation of mTORC1, active AKT can also directly regulate transcription leading to inhibition of autophagy. B. The RAS/RAF/MEK/ERK pathway: RAS switches from inactive (GDP-bound) to the active (GTP-bound) form. Activated RAS binds and recruits RAF kinase to the cell membrane for RAF dimerization and activation. Subsequently, activated RAF phosphorylates and activates MEK; MEK in turn phosphorylates and activates ERK/MAPK. Finally, phosphorylated ERK directly activates autophagy, or phosphorylates a variety of substrates that trigger autophagy by inhibiting mTORC1. C. The Wnt/β-catenin signaling pathway: This pathway can negatively regulate autophagy. β-catenin is a special target for degradation by autophagy in starvation stress. D. The AMPK signaling pathway: AMPK is an αβγ heterotrimer that is activated by decreasing ATP concentrations and increasing AMP concentrations. It induces autophagy via the activation of ULK1 or the inactivation of mTOR.
Paper: New insights into autophagy in hepatocellular carcinoma: mechanisms and therapeutic strategies. Shuo Yang, et al. Am J Cancer Res. 2019;9(7):1329-1353. PMC6682711, Figure 2
Pathway figure: Autophagy signaling in HCC
